Organism: Pediculus humanus subsp. corporis (Body louse)

Member: E3 ubiquitin-protein ligase parkin, gene park, UniProt E0VIU9, EC 2.3.2.31
  [E2 ubiquitin-conjugating enzyme]-S-ubiquitinyl-L-cysteine + [acceptor protein]-L-lysine = [E2 ubiquitin-conjugating enzyme]-L-cysteine + [acceptor protein]-N(6)-ubiquitinyl-L-lysine. PMID:26161729
  Regulation: In the autoinhibited state the side chain of Phe-460 inserts into a hydrophobic groove in RING-0, occluding the ubiquitin acceptor site Cys-428, whereas the REP repressor element binds RING-1 and blocks its E2-binding site (PubMed:26161729). Activation of park requires 2 steps: (1) phosphorylation at Ser-92 by Pink1 and (2) binding to phosphorylated ubiquitin, leading to unlock repression of the catalytic Cys-428 by the RING-0 region via an allosteric mechanism and converting park to its fully-active form (PubMed:26161729). According to another report, phosphorylation at Ser-92 by Pink1 is not essential for activation and only binding to phosphorylated ubiquitin is essential to unlock repression (By similarity).
  Location: Mitochondrion. Cytoplasm, cytosol
  Evidence for the pathway: experimental (PMID:26161729)

Pathway: protein ubiquitination (protein modification) in Pediculus humanus subsp. corporis (Body louse).
